ahi1 (ZFIN:ZDB-GENE-060803-1)
GO-CAM causal activity model. Organism: Danio rerio.

Annotated activities:
- ahi1 acts causally upstream of or within photoreceptor cell outer segment organization [mutant phenotype: PMID 28118669]
- ahi1 acts causally upstream of or within motile cilium assembly [mutant phenotype: PMID 21959375]
- ahi1 acts causally upstream of or within determination of left/right symmetry [mutant phenotype: PMID 21959375]
- ahi1 acts causally upstream of or within otic vesicle development [mutant phenotype: PMID 25616960]
- ahi1 acts causally upstream of or within retinal ganglion cell axon guidance [mutant phenotype: PMID 30949029]